Organism: Schizosaccharomyces pombe
Source: Gene Ontology annotations (PomBase)

Repressed targets (1):
- dnm1 (SPBC12C2.08), dynamin-related GTPase Dnm1: target of GTPase inhibitor activity, experiment, during or as part of negative regulation of mitochondrial fission, PMID 37590302

Targets with no stated sign (1):
- fis1 (SPBC11G11.01), protein Fis1: target of membrane protein dislocase activity, mutant phenotype, during or as part of negative regulation of mitochondrial fission, PMID 37590302

Protein: yta4
Regulator gene: SPCC24B10.10c, ATPase Msp1
